(3S)-hydroxydodecanedioyl-CoA + NAD(+) = 3-oxododecanedioyl-CoA + NADH + H(+)
Rhea reaction RHEA:39079

Left side:
- (3S)-hydroxydodecanedioyl-CoA [(S)-3-hydroxydodecanedioyl-CoA(5−)]: CHEBI:76342; formula C33H51N7O20P3S, charge -5; SMILES CC(C)(COP(=O)([O-])OP(=O)([O-])OC[C@H]1O[C@@H](n2cnc3c(N)ncnc32)[C@H](O)[C@@H]1OP(=O)([O-])[O-])[C@@H](O)C(=O)NCCC(=O)NCCSC(=O)C[C@@H](O)CCCCCCCCC(=O)[O-]
- NAD(+) [NAD(1−)]: CHEBI:57540; formula C21H26N7O14P2, charge -1; SMILES NC(=O)c1ccc[n+]([C@@H]2O[C@H](COP(=O)([O-])OP(=O)([O-])OC[C@H]3O[C@@H](n4cnc5c(N)ncnc54)[C@H](O)[C@@H]3O)[C@@H](O)[C@H]2O)c1
Right side:
- 3-oxododecanedioyl-CoA [3-oxododecanedioyl-CoA(5−)]: CHEBI:76346; formula C33H49N7O20P3S, charge -5; SMILES CC(C)(COP(=O)([O-])OP(=O)([O-])OC[C@H]1O[C@@H](n2cnc3c(N)ncnc32)[C@H](O)[C@@H]1OP(=O)([O-])[O-])[C@@H](O)C(=O)NCCC(=O)NCCSC(=O)CC(=O)CCCCCCCCC(=O)[O-]
- NADH [NADH(2−)]: CHEBI:57945; formula C21H27N7O14P2, charge -2; SMILES NC(=O)C1=CN([C@@H]2O[C@H](COP(=O)([O-])OP(=O)([O-])OC[C@H]3O[C@@H](n4cnc5c(N)ncnc54)[C@H](O)[C@@H]3O)[C@@H](O)[C@H]2O)C=CC1
- H(+) [hydron]: CHEBI:15378; formula H, charge 1; SMILES [H+]
Reaction SMILES (left to right): CC(C)(COP(=O)([O-])OP(=O)([O-])OC[C@H]1O[C@@H](N2C=NC3=C2N=CN=C3N)[C@H](O)[C@@H]1OP(=O)([O-])[O-])[C@@H](O)C(=O)NCCC(=O)NCCSC(=O)C[C@@H](O)CCCCCCCCC(=O)[O-].NC(=O)C1=CC=C[N+]([C@@H]2O[C@H](COP(=O)([O-])OP(=O)([O-])OC[C@H]3O[C@@H](N4C=NC5=C4N=CN=C5N)[C@H](O)[C@@H]3O)[C@@H](O)[C@H]2O)=C1>>CC(C)(COP(=O)([O-])OP(=O)([O-])OC[C@H]1O[C@@H](N2C=NC3=C2N=CN=C3N)[C@H](O)[C@@H]1OP(=O)([O-])[O-])[C@@H](O)C(=O)NCCC(=O)NCCSC(=O)CC(=O)CCCCCCCCC(=O)[O-].NC(=O)C1=CN([C@@H]2O[C@H](COP(=O)([O-])OP(=O)([O-])OC[C@H]3O[C@@H](N4C=NC5=C4N=CN=C5N)[C@H](O)[C@@H]3O)[C@@H](O)[C@H]2O)C=CC1.[H+]
Status: approved, chemically balanced.

Enzymes curated in Swiss-Prot (1 proteins, 1 organisms):
- Mus musculus (Mouse): Ehhadh, Peroxisomal bifunctional enzyme (Q9DBM2; physiological direction left-to-right; experimental; PMID:24075987)

Literature: PMID:24075987
